FGFR4 p.G388R signaling
Homo sapiens pathway, WikiPathways WP5428
Classified as: malignant cell; cancer pathway; fibroblast growth factor signaling pathway; effector CD8-positive, alpha-beta T cell; neoplastic cell; regulatory T cell

A germline variant, rs351855-G/A, in FGFR (c.1162G>A, p.Gly388Arg), activates the proximal STAT3 signaling pathway. This germline receptor variant, FGFR p.Gly388Arg, recruits STAT3 to inner cell membranes, resulting in increased levels of STAT3 tyrosine phosphorylation. This heritable variant-specific signaling pathway enhances both tumor-intrinsic proliferation and tumor-extrinsic immune evasion within the tumor microenvironment.
The tumor-intrinsic molecular function is driven by elevated levels of tyrosine-phosphorylated STAT3 in tumor cells, promoting cell division and enhancing proliferation. Meanwhile, the tumor-extrinsic molecular function is influenced by increased levels of tyrosine-phosphorylated STAT3 in regulatory T cells and CD8 T cells. This activates the STAT3 signaling pathway predominantly in Tregs and alters the Treg/CD8 T cell ratio in lymphoid organs, thereby limiting immune surveillance within the tumor microenvironment.

Steps of the pathway (the order is not curated; it follows the arrows of the diagram):
1. STAT3 -- STAT3
2. STAT3 -- STAT3 [nucleus]
3. STAT3 [extracellular region] -- STAT3 [extracellular region]
4. STAT3 [extracellular region] -- 2xSTAT3 complex
5. 2xSTAT3 complex leads to [Proliferation] [extracellular region]
6. IL10 [extracellular region] inhibits [Proliferation] [extracellular region]
7. STAT3 leads to [Cell cycle progression]

Also drawn, without a connecting line: CD334 (FGFR4) [extracellular region]

Gene products (3): IL10, STAT3, FGFR4

Linked pathways: Cell cycle progression; Proliferation
Diagram labels: Lymph node; Regulatory T cell; Tumor cell; CD8 T cell; Tumor-extrinsic gain-of-function by FGFR4 p.Gly388Arg; Tumor-intrinsic gain-of-function by FGFR4 p.Gly388Arg; Tumor tissue; Tregs
Literature for components:
- IL10: PMID 11244051
- STAT3: PMID 17186030
- CD334 (FGFR4): PMID 26675719
References:
- Ulaganathan VK et al. (2016) Membrane-proximal binding of STAT3 revealed by cancer-associated receptor variants. Mol Cell Oncol. PMID 27314095
- Raskov H et al. (2021) Cytotoxic CD8(+) T cells in cancer and cancer immunotherapy. Br J Cancer. PMID 32929195
- Shao H et al. (2004) Structural requirements for signal transducer and activator of transcription 3 binding to phosphotyrosine ligands containing the YXXQ motif. J Biol Chem. PMID 14966128
- Ulaganathan VK et al. (2015) Germline variant FGFR4 p.G388R exposes a membrane-proximal STAT3 binding site. Nature. PMID 26675719
- Yu H et al. (2007) Crosstalk between cancer and immune cells: role of STAT3 in the tumour microenvironment. Nat Rev Immunol. PMID 17186030
- Kogan D et al. (2018) STAT3-enhancing germline mutations contribute to tumor-extrinsic immune evasion. J Clin Invest. PMID 29438108
- Moore KW et al. (2001) Interleukin-10 and the interleukin-10 receptor. Annu Rev Immunol. PMID 11244051